Pathway: lacto-N-neotetraose biosynthesis
Organism: Neisseria meningitidis serogroup A / serotype 4A (strain DSM 15465 / Z2491)

Class: Glycan metabolism

Member: Lacto-N-neotetraose biosynthesis glycosyltransferase LgtB, gene lgtB (NMA0525), UniProt P57033, EC 2.-.-.-
  Function: Adds the second galactose to the lacto-N-tetraose chain in lipooligosaccharide (LOS).
